MNXR163758: glycoprotein-mannosyl O(6)-kinase

Reaction: ATP (MNXM3) + O-mannose core M3 (MNXM588364) = ADP (MNXM40333) + Phospho-core M3 (MNXM680520)
Not balanced or not checked.
Compounds:
- ATP (MNXM3; chebi:30616), C10H12N5O13P3, charge -4, SMILES NC1=NC=NC2=C1N=CN2[C@@H]1O[C@H](COP(=O)([O-])OP(=O)([O-])OP(=O)([O-])[O-])[C@@H](O)[C@H]1O
- O-mannose core M3 (MNXM588364; keggG:G13091)
- ADP (MNXM40333; chebi:456216), C10H12N5O10P2, charge -3, SMILES NC1=NC=NC2=C1N=CN2[C@@H]1O[C@H](COP(=O)([O-])OP(=O)([O-])[O-])[C@@H](O)[C@H]1O
- Phospho-core M3 (MNXM680520; keggG:G13092)
EC numbers: 2.7.1.183 (glycoprotein-mannosyl O(6)-kinase)

The same reaction in each source database:
- KEGG R12293: O-mannose core M3 + ATP <=> Phospho-core M3 + ADP
